Pathway figure: Genetic determination of testes in Japanese medaka fish, chicken, and mouse
Paper: The Variety of Vertebrate Mechanisms of Sex Determination. Antonina V. Trukhina, et al. Biomed Res Int. 2013;2013:587460. PMC3867867, F3
Text mining of the figure suggests these Homo sapiens genes: FOXL2, FOXI2, CYP19A1, SRY, DMRT1, WT1, SOX9, FGF9, AMH, WNT4

Caption: Genetic determination of testes in Japanese medaka fish, chicken, and mouse. Somatic gene sox9 was involved in the control of testes from fish. AMH signaling pathway is a very conservative element of testes, along with other major regulators, appeared in other species (adopted from []).
